Organism: Pseudomonas aeruginosa PAO1
Location: Cytoplasmic Membrane
General function: protein secretion, bacterial-type flagellum assembly

Gene Ontology
Component: cytoplasmic side of membrane; bacterial-type flagellum; integral component of membrane
Process: protein secretion; bacterial-type flagellum assembly

Protein: flagellar biosynthesis protein FlhA (flhA, PA1452)